MNXR201794: reaction in the MetaNetX namespace

Reaction: L-lysine (MNXM1364268) [side 1] + N(omega),N(omega)-dimethyl-L-arginine (MNXM4046) [side 2] = L-lysine (MNXM1364268) [side 2] + N(omega),N(omega)-dimethyl-L-arginine (MNXM4046) [side 1]
Mass and charge balanced. Transport between compartments.

The same reaction in each source database:
- Rhea 72815: N(omega),N(omega)-dimethyl-L-arginine(in) + L-lysine(out) = N(omega),N(omega)-dimethyl-L-arginine(out) + L-lysine(in)
